TMEM131 (Homo sapiens): relations recorded in Comparative Toxicogenomics Database
Pathway Commons computed the links between genes from records about chemicals. Many just mean that two genes share a chemical or a treatment in the cited papers.

TMEM131 has its state changed by CXCL8 [PMID 25435355, 28238931]; HSPA1A [PMID 25435355, 31730894].
TMEM131 is affected by 4,4'-sulfonyldiphenol [PMID 31601247]; Delta(9)-tetrahydrocannabinol [PMID 29691375]; FR900359 [PMID 37730182]; aflatoxin B1 [PMID 27153756]; all-trans-retinoic acid [PMID 33167477]; aristolochic acid A [PMID 33212167]; benzo[a]pyrene [PMID 25435355, 27901495]; benzo[a]pyrene diol epoxide I [PMID 19150397]; bisphenol F [PMID 31601247]; cadmium atom [PMID 35301059]; caffeine [PMID 35688186]; chloropicrin [PMID 26352163]; cisplatin [PMID 27594783]; cyclosporin A [PMID 20106945]; dicrotophos [PMID 28302478]; doxorubicin [PMID 29803840]; ethyl methanesulfonate [PMID 23649840]; formaldehyde [PMID 23649840]; fulvestrant [PMID 31601247]; hydrogen peroxide [PMID 21179406]; methotrexate [PMID 24449571]; methyl methanesulfonate [PMID 23649840]; ribonucleotide; temozolomide [PMID 31758290].